Caption: Convergent adaptation of different pathogens is evident at the pathway and functional levels (a) Flagella pathway. A schematic illustration of the bacterial flagella. Parts that include genes that underwent adaptive change or loss of function in different bacterial species are denoted. (b) Rifampicin resistance. Locations of mutations in the RRDR of RNAP in TB, PA, and SA strains are denoted. The numbers denote the corresponding residues on the RpoB of TB, which were affected by the mutations. Color indicates rifampicin treatment: dark green—confirmed treatment by rifampicin; bright green—likely treated by rifampicin based on conventional medical indications for the use of the drug; light orange—likely not treated by rifampicin based on conventional medical indications for the use of the drug; dark orange—not treated by rifampicin. (c) Glycerol-3-phosphate synthesis. Genes involved in glycerol-3-phosphate synthesis that underwent change/loss of function in a large fraction of the strains in different bacterial species. X marks the gene encoding the relevant protein that underwent adaptive change or loss of function, with the color of X indicating the species. PRPP: phosphoribosyl pyrophosphate. Names of bacterial species are as in . Shapes represent chemical compounds: orange circle—phosphate, blank circle—glycerol, blank square—glycerone, blue pentagon—imidazole, blank triangle—ribose or ribulose, and blank ellipse—formimino group + AICAR group.
Paper: Common Adaptive Strategies Underlie Within-Host Evolution of Bacterial Pathogens. Yair E Gatt, et al. Mol Biol Evol. 2021 Mar;38(3):1101-1121. PMC7947768, F5
Pathway figure: Convergent adaptation of different pathogens is evident at the pathway and functional levels (a) Flagella pathway
